MNXR135726: 1-hexadecanoyl-sn-glycerol 3-phosphate O-acyltransferase (n-C16:0)

Reaction: O-(S-hexadecanoylpantetheine-4'-phosphoryl)-L-serine residue (MNXM728537) + 1-hexadecanoyl-sn-glycerol 3-phosphate (MNXM732966) = 1,2-dihexadecanoyl-sn-glycerol 3-phosphate (MNXM731669) + ACP (MNXM740696)
Not balanced or not checked.
Compounds:
- O-(S-hexadecanoylpantetheine-4'-phosphoryl)-L-serine residue (MNXM728537; chebi:78483), C30H55N3O9PS*2, charge -1, SMILES [*]N[C@@H](COP(=O)([O-])OCC(C)(C)[C@@H](O)C(=O)NCCC(=O)NCCSC(=O)CCCCCCCCCCCCCCC)C([*])=O
- 1-hexadecanoyl-sn-glycerol 3-phosphate (MNXM732966; seedM:cpd15327)
- 1,2-dihexadecanoyl-sn-glycerol 3-phosphate (MNXM731669; seedM:cpd15524)
- ACP (MNXM740696; seedM:cpd11493)
EC numbers: 2.3.1.51 (1-acylglycerol-3-phosphate O-acyltransferase)

The same reaction in each source database:
- ModelSEED rxn08086 (1-hexadecanoyl-sn-glycerol 3-phosphate O-acyltransferase (n-C16:0); 1-hexadecanoyl-sn-glycerol 3-phosphate O-acyltransferase (n-C16:0) (ACP substrate); AGPAT160): H+ + Palmitoyl-ACP + 1-hexadecanoyl-sn-glycerol 3-phosphate = ACP + 1,2-dihexadecanoyl-sn-glycerol 3-phosphate
- ModelSEED rxn34848 (1-hexadecanoyl-sn-glycerol 3-phosphate O-acyltransferase (n-C16:0) (ACP substrate); 1-hexadecanoyl-sn-glycerol 3-phosphate O-acyltransferase (n-C16:0); R_AGPAT160h): H+ + Palmitoyl-ACP + 1-hexadecanoyl-sn-glycerol 3-phosphate = ACP + 1,2-dihexadecanoyl-sn-glycerol 3-phosphate
